Caption: A partial carbohydrate and starch metabolic pathway showing the 16 enzyme-catalyzed reaction classes for which polymorphisms in 25 candidate gene sequences and r locus were characterized. Enzyme classes where significant association between candidate gene polymorphism and CLD were identified are shown in shaded boxes. Enzyme Commission (EC) numbers are shown
Paper: Association mapping of starch chain length distribution and amylose content in pea (Pisum sativum L.) using carbohydrate metabolism candidate genes. Margaret A. Carpenter, et al. BMC Plant Biol. 2017;17:132. PMC5540500, F3
Pathway figure: A partial carbohydrate and starch metabolic pathway showing the 16 enzyme-catalyzed reaction classes for which polymorphisms in 25 candidate gene sequences and r locus were characterized
